A Retinoic Acid Signaling Pathway to Promote ProliferationRetinoic acid, acting via HIF1A and VEGF, is necessary for S-phase re-entry of NSPCs
Proliferation versus Differentiation: Redefining Retinoic Acid’s Role. Kira Irving Mosher, et al. Stem Cell Reports. 2018 Jun 5;10(6):1673-1675. PMC6117460, Figure 1

A Retinoic Acid Signaling Pathway to Promote ProliferationRetinoic acid, acting via HIF1α and VEGF, is necessary for S-phase re-entry of NSPCs. utilize several drugs to inhibit (disulfiram, echinomycin, SU 5408; red type) or promote (DMOG; green type) components of this pathway. Altering retinoic acid or HIF1α levels affects positive cell cycle regulators (Cdk4, Cdk6) and a negative regulator (p27Kip1). Red lines, negative regulators. Green lines, positive regulators.

Candidate Homo sapiens genes, from OCR of the figure and alias matching: HIF1A, CDK6, CDK4, VEGFA
